A biosynthetic gene cluster
Organism: Paraphaeosphaeria sporulosa (NCBI taxon 1460663)
Biosynthetic class: PKS
Locus: KV441552.1, positions 530394-546723
Annotation: completeness unknown, quality questionable.

Genes, in cluster order
CC84DRAFT_1205319 (OAG05541.1; 505 aa, - strand): FAD-binding domain-containing protein. predicted role: biosynthetic, additional
CC84DRAFT_1216878 (OAG05542.1; 249 aa, - strand): aflatoxin biosynthesis ketoreductase nor-1. predicted role: biosynthetic, additional
CC84DRAFT_1195956 (OAG05543.1; 522 aa, + strand): cytochrome P450. predicted role: biosynthetic, additional; domains p450
CC84DRAFT_1091541 (OAG05544.1; 309 aa, - strand): alpha/beta-hydrolase. predicted role: biosynthetic, additional; domains PF00561, Abhydrolase_6
CC84DRAFT_1091839 (OAG05545.1; 2413 aa, + strand): PKSKA1 protein. predicted role: biosynthetic; domain order PKS_KS(Iterative-KS) - PKS_AT - PKS_DH - PKS_ER - PKS_KR - PKS_PP

References: PMID 29651464

This cluster makes HEx-pks1 polyketide (MIBiG BGC0002211).

Compounds
HEx-pks1 polyketide